MNXR109964: alpha-N-acetylneuraminyl-2,3-beta-galactosyl-1,3-N-acetylgalactosaminide 6-alpha-sialyltransferase

Reaction: CMP + GD1a = CMP-N-acetylneuraminate + GM1b
Not balanced or not checked.
Compounds:
- CMP (MNXM1103302; chebi:60377), C9H12N3O8P, charge -2, SMILES NC1=NC(=O)N([C@@H]2O[C@H](COP(=O)([O-])[O-])[C@@H](O)[C@H]2O)C=C1
- GD1a (MNXM729485; keggG:G00127)
- CMP-N-acetylneuraminate (MNXM728327; keggG:G10616)
- GM1b (MNXM735780; keggG:G00125)
EC numbers: 2.4.3.7 (alpha-N-acetylneuraminyl-2,3-beta-galactosyl-1,3-N-acetylgalactosaminide 6-alpha-sialyltransferase)

The same reaction in each source database:
- KEGG R05959: CMP-N-acetylneuraminate + GM1b <=> CMP + GD1a
